Pathway figure: Identification and Functional Analysis of Light-Responsive Unique Genes and Gene Family Members in Rice
Paper: Identification and Functional Analysis of Light-Responsive Unique Genes and Gene Family Members in Rice. Ki-Hong Jung, et al. PLoS Genet. 2008 Aug;4(8):e1000164. PMC2515340, F5

Caption: Photorespiration occurs in three organelles: the chloroplast, the peroxisome, and the mitochondria. Ammonia association pathway is tightly linked to photorespiration for recycling ammonia, byproduct of photorespiration. Rubisco activase 1 (Rca1) commits photorespiration by helping to incorporate O2 to active site of ribulose bisphosphate carboxylase/oxygenase (RUBISCO) and ribulose bisphosphate (RuBP) is oxidized to 3-phosphoglycerate (glycerate 3-P) and 2-phosphoglycolate (glycolate 2-P). Then, glycolate 2-P is converted to glycine by a series of reactions: 2-phosphoglycolate phosphatase1 (PGP1), glycolate oxidase (GLO1) serine-glyoxylate aminotransferase (SGAT). The decarboxylation of two glycines produces serine, CO2 and NH3 by glycine decarboxlasse complex (GDC) and serine hydroxymethyltransferase 1 (SHMT1, P5-1). In addition, gulatamate dehydrogenase (GDH) in mitochondria deaminates glutamate and generates 2-oxoglutarate (2-OG) and NH3 needed for ammonia assimilation (GS2/Fd-GOGAT cycle). SGAT also generates 2-OG from glutamate. Glutamate is supplied from chloroplast by glutamine synthase 2 (GS2) and ferredoxin dependant glutamine-oxoglutarate aminotransferase (Fd-GOGAT, U11) in ammonia assimilation, and glutamate/malate transporter (DiT2). Function of U5 gene product is suggested to transport 2-oxoglutarate to chloroplast. Serine is further converted to 3-phosphoglycerate by hydroxypyruvate dehydrogenase (HPDH1) and glycerate kinase (GLK). Photorespiration consumes CO2 and energy (ATP) in photosynthetic cells. Photosynthetic light reaction carried out by photosysntem I (PSI) and photsystem II (PSII, U3) supplies O2, ATP and reduncing powers (reduced ferredoxin form, Fdrd). Nitrate (NO3−) is another source of nitrogen for plant growth and nitrate assimilation pathway is alternative way to provide ammonia for GS2/Fd-GOGAT cycle. Nitrate reductase 1 (NR1, P9-1) commits this pathway. U4 is suggested to have roles in transcriptional regulation of nitrate assimilation pathway. Glycerate 3-P resulted from photorespiration goes into Calvin cycle for the CO2 fixation. Carbonic anhydrase 1 (CA1, P2-1) might be involved in CO2 fixation in RuBP. Black circles indicate the steps in the pathway which are related to mutants identified in this study. Question marks (?) indicate genes of unknown function (U4 and U5). Purple lines indicate genes belonging to co-expressed cluster III; blue, cluster IV; yellow, cluster V; bright blue, cluster VIII; pure cyan, cluster IX; and dried sage, cluster X in . Weak gray lines indicate steps in each pathway not associated with data collected in this study.
